Automatic matches of the figure's words to Caenorhabditis elegans gene names (unchecked): daf-2, age-1, daf-18, skn-1, daf-16, hsf-1, smk-1

Caption: The binding of an as-yet-undefined ligand to DAF-2, the sole insulin/insulin-like growth factor 1 (IGF-1) receptor of C. elegans (I), triggers the insulin/IGF-1 signalling (IIS) pathway. This binding leads to DAF-2 self-phosphorylation and dimerization and to the recruitment of the phosphatidylinositol 3-kinase AGE-1 (II) and the insulin receptor substrate 1 orthologue IST-1. AGE-1 catalyses the generation of phosphatidylinositol-3,4,5-trisphosphate (PtdIns(3,4,5)P3) (III), a molecule that activates kinases of the AKT family (IV). The phosphatase DAF-18 (a PTEN orthologue) opposes AGE-1 activity by converting PtdIns(3,4,5)P3 to phospatidylinositol-4,5-bisphosphate (PtdIns(4,5)P2); this leads to reduced AKT activation. Activated AKT phosphorylates the FOXO transcription factor DAF-16 (V), preventing it from entering the nucleus, where it would otherwise interact with its cofactors, including SMK-1 and SIR-2, and regulate its target genes (VI), which mediate longevity and stress resistance. Similarly, IIS prevents the transcription factor SKN-1 from entering the nucleus and executing its gene-expression functions. Heat-shock factor 1 (HSF-1) is also critical for the longevity functions of IIS (VII) and might be negatively regulated by the IIS pathway (dashed line). HSF-1 regulates the expression of key gene networks (IX) that are required for longevity and stress resistance, some of which are probably also regulated by DAF-16.
Paper: The insulin paradox: aging, proteotoxicity and neurodegeneration. Ehud Cohen, et al. Nat Rev Neurosci. ;9(10):759-767. PMC2692886, F1
Pathway figure: The insulin paradox: aging, proteotoxicity and neurodegeneration
